MNXR205259: reaction in the MetaNetX namespace

Reaction: 10,11-dihydro-20-trihydroxy-leukotriene B4 [side 1] = 10,11-dihydro-20-trihydroxy-leukotriene B4 [side 2]
Mass and charge balanced. Transport between compartments.

The same reaction in each source database:
- VMH HMR_1240: 10,11-dihydro-20-trihydroxy-leukotriene B4 [endoplasmic reticulum] => 10,11-dihydro-20-trihydroxy-leukotriene B4 [cytosol]
